Organism: Homo sapiens
EC: 3.1.3.1
Location: Cell membrane; Lipid-anchor; GPI-anchor
General function: Involved in catalytic activity
Domains: Alk_phosphatase (PF00245)

## Reactions
A phosphate monoester + Water = an alcohol + Phosphate (experimental data)
reaction R03024 (experimental data)
reaction R04620 (experimental data)

## Pathways
Folate biosynthesis (map00790)

## Associated metabolites
Magnesium; Phosphate; Dihydroneopterin triphosphate; 4-Nitrophenol; Dihydroxyacetone phosphate; Dihydroxyacetone; Water; 7,8-Dihydroneopterin; 4-Nitrophenyl phosphate

## Gene Ontology
Cellular component: cell surface; plasma membrane; anchored to membrane; integral to membrane
Function: catalytic activity; phosphatase activity; phosphoric ester hydrolase activity; hydrolase activity; hydrolase activity, acting on ester bonds
Molecular function: metal ion binding; alkaline phosphatase activity
Process: metabolic process

## References
PMID 15815621, PMID 15489334, PMID 18669648, PMID 3042787, PMID 3512548, PMID 3461452, PMID 3001717, PMID 6651840, PMID 3459156, PMID 3422741, PMID 2153284, PMID 1730777, PMID 11937510, PMID 11124260

Protein: Alkaline phosphatase, placental type (gene ALPP, UniProt P05187, HMDBP00090, locus 2q37); also called Alkaline phosphatase Regan isozyme, PLAP-1, Placental alkaline phosphatase 1